Target: integrin, beta 3 subunit (platelet glycoprotein IIIa, antigen CD61)
Class: catalytic receptor
Family: Integrins
Genes: human ITGB3; mouse Itgb3

Ligands:
compound 7 [PMID: 31381331] (inhibitor, inhibition; pKi 6.8; human; PMID 31381331)